Text mining of the figure suggests these Mus musculus genes: Cftr, ac, Ar

Caption: Stimulation of P2-purinergic receptors (P2R) increases intracellular PKC and adenylyl cyclase (AC)-cAMP-PKA activities through an unidentified heterotrimeric G protein (G?) (; ; ). Initial PKC phosphorylation permits subsequent PKA phosphorylation of the regulatory domain (R) of the CFTR channel (), which causes activation of the two nucleotide-binding domains (NBDA and NBDB). ATP hydrolysis at NBDA and NBDB opens the channel (; ). Other reported regulatory pathways for CFTR regulation are included on the left part of the model. Other abbreviations include: M1-6, the predicted CFTR membrane-spanning segments 1–6; M7-12, the predicted CFTR membrane-spanning segments 7–12; PP, phosphatase; β-AR, β-adrenergic receptor; Gs, heterotrimeric stimulatory G protein; H2R, histamine type 2 receptor; A1R, adenosine type 1 receptor; Gi, heterotrimeric inhibitory G protein; M2R, muscarinic type 2 receptor; (+), stimulatory effect; (−), inhibitory effect.
Paper: Purinoceptor-coupled Cl− channels in mouse heart: a novel, alternative pathway for CFTR regulation. Dayue Duan, et al. J Physiol. 1999 Nov 15;521(Pt 1):43-56. PMC2269652, F12
Pathway figure: Purinoceptor-coupled Cl− channels in mouse heart: a novel, alternative pathway for CFTR regulation
